One subsystem of OptFlux repository model iWV1314, a genome-scale metabolic model of an organism that the file does not name: 10 reactions and 5 genes.

- 5-(2-hydroxyethyl)-4-methylthiazole_C6H9NOS + ATP_C10H16N5O13P3 => 4-methyl-5-(2-phosphonooxyethyl)thiazole_C6H10NO4PS + ADP_C10H15N5O10P2 in the cytosol. Hydroxyethylthiazole kinase (EC 2.7.1.50), encoded by AO090011000799.
- thiamin monophosphate_C12H17N4O4PS + ATP_C10H16N5O13P3 <=> thiamin diphosphate_C12H18N4O7P2S + ADP_C10H15N5O10P2 in the cytosol. Thiamine-phosphate kinase (EC 2.7.4.16), no gene assigned.
- 4-methyl-5-(2-phosphonooxyethyl)thiazole_C6H10NO4PS + 4-amino-2-methyl-5-diphosphomethylpyrimidine_C6H11N3O7P2 => thiamin monophosphate_C12H17N4O4PS + diphosphate_H4O7P2 in the cytosol. Hydroxyethylthiazole kinase (EC 2.5.1.3), encoded by AO090011000799.
- thiamin_C12H17N4OS + ATP_C10H16N5O13P3 => thiamin monophosphate_C12H17N4O4PS + ADP_C10H15N5O10P2 in the cytosol. Thiamine kinase (EC 2.7.1.89), no gene assigned.
- 5-amino-1-(5-phospho-D-ribosyl)imidazole_C8H14N3O7P => 4-amino-5-hydroxymethyl-2-methylpyrimidine_C6H9N3O in the cytosol. Thiamine biosynthesis protein (ThiC), no gene assigned.
- ATP_C10H16N5O13P3 + 4-amino-5-hydroxymethyl-2-methylpyrimidine_C6H9N3O => ADP_C10H15N5O10P2 + 4-amino-2-methyl-5-phosphomethylpyrimidine_C6H10N3O4P in the cytosol. Hydroxymethylpyrimidine kinase (EC 2.7.1.49), no gene assigned.
- ATP_C10H16N5O13P3 + 4-amino-2-methyl-5-phosphomethylpyrimidine_C6H10N3O4P => ADP_C10H15N5O10P2 + 4-amino-2-methyl-5-diphosphomethylpyrimidine_C6H11N3O7P2 in the cytosol. Phosphomethylpyrimidine kinase (EC 2.7.4.7), encoded by ZY087836.
- ATP_C10H16N5O13P3 + 4-amino-2-methyl-5-phosphomethylpyrimidine_C6H10N3O4P => ADP_C10H15N5O10P2 + 4-amino-2-methyl-5-diphosphomethylpyrimidine_C6H11N3O7P2 in the cytosol. Phosphomethylpyrimidine kinase (EC 2.7.4.7), encoded by AO090011000561.
- thiamin_C12H17N4OS + ATP_C10H16N5O13P3 => AMP_C10H14N5O7P + thiamin diphosphate_C12H18N4O7P2S in the cytosol. Thiamine pyrophosphokinase (EC 2.7.6.2), encoded by AO090012000697.
- thiamin_C12H17N4OS + ATP_C10H16N5O13P3 => AMP_C10H14N5O7P + thiamin diphosphate_C12H18N4O7P2S in the cytosol. Thiamine pyrophosphokinase (EC 2.7.6.2), encoded by AO090026000733.

Subsystem: Thiamine Metabolism